Pathway figure: Calcium homeostasis and signaling in healthy neurons
Paper: Ketamine and Calcium Signaling—A Crosstalk for Neuronal Physiology and Pathology. Malwina Lisek, et al. Int J Mol Sci. 2020 Nov;21(21):8410. PMC7665128, F2
Automatic matches of the figure's words to Homo sapiens gene names (unchecked): ORAI1, STIM1, SAMD9L, MCU

Caption: Calcium homeostasis and signaling in healthy neurons. Ca2+ can enter the cell during the “on” phase through voltage-dependent calcium channels (VDCCs), transient receptor potential channels (TRPCs), calcium release-activated calcium channel (ORAI1) or through glutamate-activated receptor-operated channels: N-methyl-D-aspartate receptors (NMDARs) and α-amino-3-hydroxy-5-methylisoxazole-4-propionate acid receptors (AMPARs). Calcium can be mobilized from the ER upon activation of some G protein-coupled receptors (GPCRs) via inositol-1,4,5-triphosphate (IP3) receptors (IP3Rs) or its release may occur through ryanodine receptors (RyRs). Depletion of the ER is followed by the activation of store-operated calcium entry (SOCE) which is based on the interaction between ORAI1 and the stromal interaction molecule 1 (STIM1). Intracellular Ca2+ increases are buffered by calcium-binding proteins but some Ca2+ signals can reach the nucleus and affect gene transcription. During the “off” phase, cytosolic Ca2+ is sequestered by sarco(endo)plasmic reticulum Ca2+-ATPase (SERCA), secretory pathway Ca2+-ATPase (SPCA) or mitochondrial uniporter (MCU) to the ER, Golgi apparatus and mitochondria, respectively, or transported to the extracellular milieu by plasma membrane Ca2+-ATPase (PMCA) and Na+/Ca2+ exchanger (NCX). Ca2+ in the nucleus is controlled independently.
